Bezafibrate
Mus musculus, Comparative Toxicogenomics Database, MeSH D001629

Bezafibrate results in increased expression of mRNA:
- Acacb, Acsl1, Acsl4, Acsl5, Aldh1a2, Angptl4, Bnip3, Dbi, Ech1, Ehhadh, Fabp2, Fasn, Hadha, Hadhb, Hsd17b4, Insig1, Lgals3, Ly6d, Mgll, Pdk4, Scd1, Serpine1, Slc27a2 (PMID 17118139)
- Acaa1a, Acaca, Acadm, Gpam, Mttp, Nr0b2, Nr1h3, Pdk2, Ppara, Scap, Slc27a1, Srebf1 (PMID 19124612)
- Adora2a, Arpp21, Btbd9, Chmp4b, Clps, Fgf21, Hmgcs2, Npy, Pnliprp2, Reln, Vbp1, Zfp704 (PMID 18787029)
- Apex1, Ccnb1, Cdk4, CYP4A22, Mgmt, Mpg, Nr1h4, Nthl1, Ogg1, Pcna, Tdg (PMID 15447978)
- Acadl, Acadvl, Acox1, Cd36, Cyp4a14, Fabp1, Lpl, Scd1 (PMID 12782154)
- Alpl, Bglap2, Bmp2, Col1a1, Runx2 (PMID 21499286)
- Abca1, Ppard, Pparg (PMID 19201410)
- Adipor1, Adipor2, Cpt1a (PMID 16574099)
- Adipoq, Fabp4 (PMID 21324916)
- Cpt1b, Ucp2 (PMID 11056218)
- Abcb4 (PMID 15258199)
- Cyp4a10 (PMID 20854792)
- Gpd1 (PMID 1976021)
- Ppargc1a (PMID 17275789)
- Ucp3 (PMID 10342807)

Bezafibrate results in decreased expression of mRNA:
- Acaca, Acacb, Fasn, Gpam, Mttp, Ppard, Scap, Scd1, Srebf1 (PMID 19124612)
- Crem, Dnajb6, Dtnb, Mpeg1, Pomc, Psmc3ip, Rmnd1 (PMID 18787029)
- Ccl2, Il1b, Il6, Nfkb1, Tgfb1, Tnf (PMID 16574099)
- Acta2, Col1a1 (PMID 40024562)
- Apoc2, Apoc3 (PMID 12782154)
- Abcb11 (PMID 15447978)
- Cpt1a (PMID 16123366)
- Hsd11b1 (PMID 17190905)
- Ppara (PMID 11056218)

Bezafibrate results in increased expression of protein:
- Abcd3, Acaca, Fasn, Gpam, Scap, Srebf1 (PMID 19124612)
- Acadl, Acadvl, Ehhadh (PMID 12782154)
- Cat, Cybb, Nox4 (PMID 20594415)
- Abca1 (PMID 19201410)
- Acox1 (PMID 21640707)
- Adipoq (PMID 16574099)
- Fabp1 (PMID 10191295)
- Fgf21 (PMID 22338096)

Bezafibrate results in decreased expression of protein:
- Acaca, Fasn, Gpam, Scap, Srebf1 (PMID 19124612)
- Acta2 (PMID 40024562)

Bezafibrate results in increased activity of protein:
- Ppara, Pparg (PMID 12401884)
- Nfe2l2 (PMID 30114225)

Bezafibrate results in decreased activity of protein:
- Hsd11b1 (PMID 17190905)
- Stat5b (PMID 30114225)

Bezafibrate binds to protein:
- Ppara, Ppard (PMID 12782154)

Bezafibrate results in increased secretion of protein:
- Adipoq (PMID 17190905)

Bezafibrate results in decreased expression of mRNA alternative form:
- Apob (PMID 12782154)

Bezafibrate results in increased phosphorylation of protein:
- Nos3 (PMID 21499286)

Bezafibrate results in increased expression of:
- Ppard (PMID 19214135)

Interactions in context:
- [Sodium Glutamate co-treated with Bezafibrate] results in increased expression of ABCC2 mRNA (PMID 21549692)
- PPARA protein affects the susceptibility to [Bezafibrate results in increased expression of ACAA1A mRNA] (PMID 19124612)
- PPARA protein affects the susceptibility to [Bezafibrate results in increased expression of ACACA mRNA] (PMID 19124612)
- PPARA protein affects the susceptibility to [Bezafibrate results in increased expression of ACACA protein] (PMID 19124612)
- PPARA protein affects the susceptibility to [Bezafibrate results in increased expression of ACACB mRNA] (PMID 19124612)
- PPARA protein affects the reaction [Bezafibrate results in increased expression of ACADL mRNA] (PMID 12782154)
- PPARA protein affects the reaction [Bezafibrate results in increased expression of ACADL protein] (PMID 12782154)
- Bezafibrate inhibits the reaction [CYP19A1 gene mutant form results in decreased expression of ACADM mRNA] (PMID 11929713)
- Bezafibrate inhibits the reaction [SLC27A2 gene mutant form results in decreased expression of ACADM mRNA] (PMID 11929713)
- PPARA protein affects the susceptibility to [Bezafibrate results in increased expression of ACADM mRNA] (PMID 19124612)
- Butyrates promotes the reaction [Bezafibrate results in increased expression of ACADVL mRNA] (PMID 22338096)
- PPARA protein affects the reaction [Bezafibrate results in increased expression of ACADVL mRNA] (PMID 12782154)
- PPARA protein affects the reaction [Bezafibrate results in increased expression of ACADVL protein] (PMID 12782154)
- Bezafibrate inhibits the reaction [CYP19A1 gene mutant form results in decreased expression of ACOX1 mRNA] (PMID 11929713)
- PPARA protein affects the reaction [Bezafibrate results in increased expression of ACOX1 mRNA] (PMID 12782154, 21324916)
- [Sodium Glutamate co-treated with Bezafibrate] results in increased expression of ACOX1 mRNA (PMID 21549692)
- Butyrates promotes the reaction [Bezafibrate results in increased expression of ACSL1 mRNA] (PMID 22338096)
- PPARA protein affects the susceptibility to [Bezafibrate results in increased expression of ACSL1 mRNA] (PMID 19124612)
- Bezafibrate inhibits the reaction [Carbon Tetrachloride results in increased expression of ACTA2 mRNA] (PMID 40024562)
- Bezafibrate inhibits the reaction [Carbon Tetrachloride results in increased expression of ACTA2 protein] (PMID 40024562)
- Bezafibrate inhibits the reaction [[Choline deficiency co-treated with Methionine deficiency] results in increased expression of ACTA2 mRNA] (PMID 18513333)
- Bezafibrate inhibits the reaction [Sodium Glutamate results in decreased expression of ADIPOQ protein] (PMID 21549692)
- Bezafibrate inhibits the reaction [AKT1 protein mutant form results in increased susceptibility to Glucose deficiency] (PMID 15806154)
- dorsomorphin inhibits the reaction [Bezafibrate results in increased expression of ALPL mRNA] (PMID 21499286)
- GSK0660 inhibits the reaction [Bezafibrate results in increased expression of ALPL mRNA] (PMID 21499286)
- Bezafibrate promotes the reaction [APOA1 protein results in increased secretion of Lipids] (PMID 19201410)
- PPARA protein affects the reaction [Bezafibrate results in decreased expression of APOB mRNA alternative form] (PMID 12782154)
- PPARD protein affects the reaction [Bezafibrate results in decreased expression of APOB mRNA alternative form] (PMID 12782154)
- PPARA protein affects the reaction [Bezafibrate results in decreased expression of APOC2 mRNA] (PMID 12782154)
- PPARD protein affects the reaction [Bezafibrate results in decreased expression of APOC2 mRNA] (PMID 12782154)
- PPARA protein affects the reaction [Bezafibrate results in decreased expression of APOC3 mRNA] (PMID 12782154)
- PPARD protein affects the reaction [Bezafibrate results in decreased expression of APOC3 mRNA] (PMID 12782154)
- [CLOCK protein binds to BMAL1 protein] promotes the reaction [Bezafibrate results in increased expression of SERPINE1 mRNA] (PMID 20400680)
- dorsomorphin inhibits the reaction [Bezafibrate results in increased expression of BMP2 mRNA] (PMID 21499286)
- GSK0660 inhibits the reaction [Bezafibrate results in increased expression of BMP2 mRNA] (PMID 21499286)
- Bezafibrate inhibits the reaction [[Choline deficiency co-treated with Methionine deficiency] results in decreased expression of CAT mRNA] (PMID 18513333)
- Bezafibrate inhibits the reaction [[Choline deficiency co-treated with Methionine deficiency] results in increased expression of CCL2 mRNA] (PMID 18513333)
- PPARA protein affects the susceptibility to [Bezafibrate results in increased expression of CD36 mRNA] (PMID 19124612)
- PPARD protein affects the reaction [Bezafibrate results in increased expression of CD36 mRNA] (PMID 12782154)
- CLOCK protein affects the reaction [Bezafibrate results in increased expression of SERPINE1 mRNA] (PMID 20400680)
- Bezafibrate inhibits the reaction [Carbon Tetrachloride results in increased expression of COL1A1 mRNA] (PMID 40024562)
- Bezafibrate inhibits the reaction [[Choline deficiency co-treated with Methionine deficiency] results in increased expression of COL1A1 mRNA] (PMID 18513333)
- [Butyrates co-treated with Bezafibrate] results in increased expression of CPT1A mRNA (PMID 22338096)
- PPARA protein affects the susceptibility to [Bezafibrate results in increased expression of CPT1A mRNA] (PMID 19124612)
- [Sodium Glutamate co-treated with Bezafibrate] results in increased expression of CPT1A mRNA (PMID 21549692)
- PPARA protein affects the reaction [Bezafibrate results in increased expression of CPT1B mRNA] (PMID 21324916)
- PPARA protein promotes the reaction [Bezafibrate results in increased expression of CYP4A10 mRNA] (PMID 20854792)
- PPARA protein affects the reaction [Bezafibrate results in increased expression of CYP4A14 mRNA] (PMID 12782154)
- PPARA protein affects the reaction [Bezafibrate results in increased expression of EHHADH protein] (PMID 12782154)
- PPARA protein affects the susceptibility to [Bezafibrate results in increased expression of EHHADH mRNA] (PMID 19124612)
- Butyrates promotes the reaction [Bezafibrate results in increased expression of FABP1 mRNA] (PMID 22338096)
- PPARA protein affects the reaction [Bezafibrate results in increased expression of FABP1 mRNA] (PMID 12782154)
- PPARA protein affects the reaction [Bezafibrate results in increased expression of FABP1 protein] (PMID 12782154)
- PPARA protein affects the reaction [Bezafibrate results in increased expression of FABP4 mRNA] (PMID 21324916)
- Bezafibrate promotes the reaction [PPARA protein binds to FGF21 promoter] (PMID 22338096)
- [Bezafibrate promotes the reaction [PPARA protein binds to FGF21 promoter]] which results in decreased expression of HDAC3 protein (PMID 22338096)
- [Bezafibrate promotes the reaction [PPARA protein binds to FGF21 promoter]] which results in increased expression of POLR2A protein (PMID 22338096)
- Butyrates promotes the reaction [Bezafibrate results in increased expression of FGF21 mRNA] (PMID 22338096)
- Butyrates promotes the reaction [Bezafibrate results in increased expression of FGF21 protein] (PMID 22338096)
- PPARA protein promotes the reaction [Bezafibrate results in increased expression of FGF21 mRNA] (PMID 20854792)
- PPARA protein affects the susceptibility to [Bezafibrate results in increased expression of GPAM mRNA] (PMID 19124612)
- Bucladesine promotes the reaction [Bezafibrate results in increased expression of GPD1 mRNA] (PMID 1976021)
- Bezafibrate promotes the reaction [Sodium Glutamate results in increased expression of GPT protein] (PMID 21549692)
- Butyrates promotes the reaction [Bezafibrate results in increased expression of HMGCS2 mRNA] (PMID 22338096)
- Bezafibrate inhibits the reaction [[Choline deficiency co-treated with Methionine deficiency] results in increased expression of IL1B mRNA] (PMID 18513333)
- Bezafibrate inhibits the reaction [[Choline deficiency co-treated with Methionine deficiency] results in increased expression of IL6 mRNA] (PMID 18513333)
- Bezafibrate inhibits the reaction [Sodium Glutamate results in increased expression of LEP protein] (PMID 21549692)
- PPARA protein affects the reaction [Bezafibrate results in increased expression of LPL mRNA] (PMID 12782154)
- PPARA protein affects the susceptibility to [Bezafibrate results in increased expression of LPL mRNA] (PMID 19124612)
- PPARA protein affects the susceptibility to [Bezafibrate results in increased expression of MTTP mRNA] (PMID 19124612)
- Bezafibrate inhibits the reaction [[Choline deficiency co-treated with Methionine deficiency] results in increased expression of NFKB1 mRNA] (PMID 18513333)
- [Bezafibrate results in increased phosphorylation of NOS3 protein] which results in increased abundance of Nitric Oxide (PMID 21499286)
- dorsomorphin inhibits the reaction [Bezafibrate results in increased phosphorylation of NOS3 protein] (PMID 21499286)
- dorsomorphin inhibits the reaction [[Bezafibrate results in increased phosphorylation of NOS3 protein] which results in increased abundance of Nitric Oxide] (PMID 21499286)
- PPARA protein affects the susceptibility to [Bezafibrate results in increased expression of NR0B2 mRNA] (PMID 19124612)
- NR1H3 protein affects the susceptibility to Bezafibrate (PMID 19201410)
- PPARA protein affects the susceptibility to [Bezafibrate results in increased expression of NR1H3 mRNA] (PMID 19124612)
- PPARA protein affects the susceptibility to [Bezafibrate results in increased expression of NR1H4 mRNA] (PMID 19124612)
- [Sodium Glutamate co-treated with Bezafibrate] results in decreased expression of PCK1 mRNA (PMID 21549692)
- PPARA protein affects the susceptibility to [Bezafibrate results in increased expression of PDK2 mRNA] (PMID 19124612)
- PPARA protein affects the susceptibility to [Bezafibrate results in increased expression of PDK4 mRNA] (PMID 19124612)
- [Bezafibrate binds to and results in increased activity of PPARA protein] which results in increased oxidation of Fatty Acids (PMID 21640707)
- [Bezafibrate co-treated with Sodium Glutamate] results in increased expression of PPARA mRNA (PMID 21549692)
- Bezafibrate promotes the reaction [PPARA protein binds to SERPINE1 promoter] (PMID 20400680)
- [Bezafibrate results in increased activity of PPARA protein] which results in increased expression of TRIB3 mRNA (PMID 19593819)
- [Bezafibrate results in increased activity of PPARA protein] which results in increased uptake of and results in increased oxidation of Fatty Acids (PMID 19124612)
- [[Bezafibrate results in increased activity of PPARA protein] which results in increased uptake of and results in increased oxidation of Fatty Acids] which results in decreased abundance of Triglycerides (PMID 19124612)
- PPARA protein affects the reaction [Bezafibrate results in increased abundance of Lipid Peroxides] (PMID 20594415)
- PPARA protein affects the reaction [Bezafibrate results in increased expression of PPARG mRNA] (PMID 21324916)
- PPARA protein affects the reaction [Bezafibrate results in increased expression of SCD1 mRNA] (PMID 12782154)
- PPARA protein affects the reaction [Bezafibrate results in increased expression of SERPINE1 mRNA] (PMID 20400680)
- PPARA protein affects the susceptibility to Bezafibrate (PMID 12782154, 19201410)
- PPARA protein affects the susceptibility to [Bezafibrate results in decreased expression of SREBF1 mRNA] (PMID 19124612)
- PPARA protein affects the susceptibility to [Bezafibrate results in increased expression of SCAP mRNA] (PMID 19124612)
- PPARA protein affects the susceptibility to [Bezafibrate results in increased expression of SCAP protein] (PMID 19124612)
- PPARA protein affects the susceptibility to [Bezafibrate results in increased expression of SLC27A1 mRNA] (PMID 19124612)
- PPARA protein affects the susceptibility to [Bezafibrate results in increased expression of SLC27A2 mRNA] (PMID 19124612)
- PPARA protein affects the susceptibility to [Bezafibrate results in increased expression of SREBF1 protein] (PMID 19124612)
- PPARA protein inhibits the reaction [Bezafibrate results in increased expression of SERPINE1 mRNA] (PMID 20854792)
- PPARA protein results in increased susceptibility to Bezafibrate (PMID 15447978)
- dorsomorphin inhibits the reaction [Bezafibrate results in increased expression of RUNX2 mRNA] (PMID 21499286)
- GSK0660 inhibits the reaction [Bezafibrate results in increased expression of RUNX2 mRNA] (PMID 21499286)
- Bezafibrate inhibits the reaction [Palmitates results in decreased expression of SLC2A4 mRNA] (PMID 21802492)
- Bezafibrate inhibits the reaction [[Choline deficiency co-treated with Methionine deficiency] results in decreased expression of SOD1 mRNA] (PMID 18513333)
- Bezafibrate inhibits the reaction [Dietary Fats results in increased expression of SREBF1 mRNA] (PMID 28554169)
- [Bezafibrate results in decreased expression of SREBF1] which results in decreased abundance of Triglycerides (PMID 19124612)
- Bezafibrate inhibits the reaction [Carbon Tetrachloride results in increased expression of TGFB1 mRNA] (PMID 40024562)
- Bezafibrate inhibits the reaction [[Choline deficiency co-treated with Methionine deficiency] results in increased expression of TGFB1 mRNA] (PMID 18513333)
- Bezafibrate inhibits the reaction [[Choline deficiency co-treated with Methionine deficiency] results in increased expression of TIMP1 mRNA] (PMID 18513333)
- Bezafibrate inhibits the reaction [[Choline deficiency co-treated with Methionine deficiency] results in increased expression of TIMP2 mRNA] (PMID 18513333)
- Bezafibrate inhibits the reaction [[Choline deficiency co-treated with Methionine deficiency] results in increased expression of TNF mRNA] (PMID 18513333)

Effects on cell and tissue processes:
- Bezafibrate inhibits the reaction [Sodium Glutamate results in increased adipose tissue development], in Viscera (PMID 21549692)
- Bezafibrate inhibits the reaction [Sodium Glutamate results in increased adipose tissue development], in Neck (PMID 21549692)
- Bezafibrate inhibits the reaction [Sodium Glutamate results in increased adipose tissue development], in Abdomen (PMID 21549692)
- Bezafibrate inhibits the reaction [Palmitic Acid results in increased apoptotic process], in Skull, Osteoblasts, Cell Line (PMID 21687928)
- Bezafibrate results in decreased cell population proliferation, in Hepatic Stellate Cells, Cell Line, Transformed (PMID 40024562)
- Bezafibrate inhibits the reaction [Sodium Glutamate affects cellular glucose homeostasis], in Plasma (PMID 21549692)
- [Bezafibrate co-treated with Sodium Glutamate] results in increased cholesterol biosynthetic process, in Liver (PMID 21549692)
- Bezafibrate inhibits the reaction [Sodium Glutamate results in increased cholesterol biosynthetic process], in Plasma (PMID 21549692)
- Bezafibrate inhibits the reaction [[Dietary Fats affects cholesterol homeostasis] which results in increased abundance of Cholesterol], in Liver (PMID 28554169)
- Bezafibrate inhibits the reaction [Carbon Tetrachloride results in increased inflammatory response], in Liver (PMID 40024562)
- Bezafibrate results in increased lipid droplet formation, in Hepatic Stellate Cells, Cell Line, Transformed (PMID 40024562)
- Bezafibrate inhibits the reaction [Sodium Glutamate results in increased triglyceride biosynthetic process], in Plasma (PMID 21549692)
- Bezafibrate inhibits the reaction [[Dietary Fats affects triglyceride homeostasis] which results in increased abundance of Triglycerides], in Plasma (PMID 28554169)
- Bezafibrate inhibits the reaction [[Dietary Fats affects triglyceride homeostasis] which results in increased abundance of Triglycerides], in Liver (PMID 28554169)
- Bezafibrate inhibits the reaction [[Dietary Fats affects triglyceride homeostasis] which results in increased abundance of Triglycerides], in Muscle, Skeletal (PMID 28554169)
